irs2a (ZFIN:ZDB-GENE-040426-975)
GO-CAM causal activity model. Organism: Danio rerio.

Annotated activities:
- irs2a acts causally upstream of or within response to hypoxia [mutant phenotype: PMID 25840431]